3-oxo-C78-alpha-mycolate-pks13 (cpd22066) in ModelSEED biochemistry

formula C78H149O2R, charge 0; SMILES *C(=O)C(CCCCCCCCCCCCCCCCCCCCCCCCCC)C(=O)CCCCCCCCCCCCCCCC1CC1CCCCCCCCCCC1CC1CCCCCCCCCCCCCCCCCC

Synonyms: a 3-oxo-C78-alpha-mycolate-[pks13]

MetaCyc 3-oxo-C78-alpha-mycolate-pks13

Formed in:
- 2-carboxyl-cerotoyl-pks13 + alpha-meroacyl-pks13-ks <=> CO2 + 3-oxo-C78-alpha-mycolate-pks13 (rxn26714, EC 2.1.1.-)
- H+ + RH + CPD1G-124 + 2-carboxyl-cerotoyl-CoA <=> CoA + CO2 + AMP + 3-oxo-C78-alpha-mycolate-pks13 (rxn46645)
Consumed in:
- 2 H+ + 3-oxo-C78-alpha-mycolate-pks13 <=> C78-alpha-mycolate-pks13 (rxn26565, EC 1.-.-.-)